Curated chemical-gene interactions, Comparative Toxicogenomics Database
Organism: Danio rerio

Interactions in context:
- the compound inhibits the reaction [arachidonyl-2-chloroethylamide results in decreased expression of PAX6A protein] (PMID 30648819)
- the compound inhibits the reaction [[Ethanol co-treated with arachidonyl-2-chloroethylamide] results in decreased expression of PAX6A protein] (PMID 30648819)

Effects on cell and tissue processes:
- the compound inhibits the reaction [3-(2-hydroxy-4-(1,1-dimethylheptyl)phenyl)-4-(3-hydroxypropyl)cyclohexanol affects embryo development], in Embryo, Nonmammalian, Eye (PMID 31690747)
- the compound inhibits the reaction [Ethanol promotes the reaction [3-(2-hydroxy-4-(1,1-dimethylheptyl)phenyl)-4-(3-hydroxypropyl)cyclohexanol affects embryo development]], in Embryo, Nonmammalian, Eye (PMID 31690747)
- the compound affects embryonic liver development, in Embryo, Nonmammalian, Liver (PMID 26884397)
- the compound inhibits the reaction [3-(2-hydroxy-4-(1,1-dimethylheptyl)phenyl)-4-(3-hydroxypropyl)cyclohexanol affects eye development], in Embryo, Nonmammalian, Eye (PMID 31690747)
- the compound inhibits the reaction [arachidonyl-2-chloroethylamide affects eye development], in Embryo, Nonmammalian, Eye (PMID 30648819)
- the compound inhibits the reaction [Ethanol promotes the reaction [3-(2-hydroxy-4-(1,1-dimethylheptyl)phenyl)-4-(3-hydroxypropyl)cyclohexanol affects eye development]], in Embryo, Nonmammalian, Eye (PMID 31690747)
- [the compound results in increased negative regulation of appetite] which results in decreased larval feeding behavior (PMID 24978347)
- the compound inhibits the reaction [[Ethanol co-treated with arachidonyl-2-chloroethylamide] affects swimming behavior], in Embryo, Nonmammalian (PMID 30648819)
- the compound results in decreased swimming behavior (PMID 24978347)

Compound: Rimonabant (MeSH D000077285)
